Candidate Homo sapiens genes, from OCR of the figure and alias matching: TRAF6, ATG5, ATG7, ATG3, TLR7

Caption: (a) The role of autophagy in the regulation of inflammation: Selective autophagy interacts with TNF receptor associated factor 6 (TRAF6) through p62 cargo, thus activating the NF-κB pathway via the IkappaB kinase β subunit (IKKβ) and IκB. It can also degrade A20, an NF-κB inhibitor, to enhance NF-κB activation. (b) Several examples of the role of autophagy in antiviral type I interferon (IFN-I) response: Upon virus infection, autophagy can deliver pathogen-associated molecular patterns (PAMPs) to cytosolic Toll-like receptors (TLRs) for their activation. P62-mediated autophagy inhibits retinoic acid-inducible gene I (RIG-I)-dependent IFN-I secretion. The cGAS–STING pathway inter-inhibitively interacts with autophagy to control IFN-I secretion. Tetherin, as an interferon-inducible antiviral factor, modulates NDP52-mediated selective autophagy. (c) The roles of autophagy in adaptive immunity: Autophagy can enhance intracellular antigen presentation via MHC-II. The deficiency of Atg5-Atg12 results in the increase in MHC-I through the accumulation of adapter protein-2 associated kinase 1 (AAK1). (d) The deletion of autophagy-related genes can dysregulate the vital functions of immune cells, including glycolysis, immunogenic secretion and differentiation. (e) Autophagy deficiency results in excessive reactive oxygen species (ROS) through mitochondria and endoplasmic reticulum (ER) accumulation, leading to immune-cell apoptosis and degranulation dysfunction.
Paper: Autophagy-Associated Immunogenic Modulation and Its Applications in Cancer Therapy. Zhuxi Duan, et al. Cells. 2022 Aug;11(15):2324. PMC9367255, F2
Pathway figure: Autophagy-Associated Immunogenic Modulation and Its Applications in Cancer Therapy
